Coproheme decarboxylases - Phylogenetic prediction versus biochemical experiments
Coproheme decarboxylases - Phylogenetic prediction versus biochemical experiments. Vera Pfanzagl, et al. Arch Biochem Biophys. 2018 Feb 15;640:27-36. PMC5993186, S1

Schematic representation of the protoporphyrin-dependent pathway (left panel, green), the coproporphyrin dependent pathway (center panel, red), and the alternative heme biosynthesis pathway (right panel, blue). The common core is shown in grey. PbgS, porphobilinogen synthase; HmbS, hydroxymethylbilane synthase; UroS, Uroporphyrinogen III synthase; UroD, Uroporphyrinogen III decarboxylase; CgdC, coproporphyrinogen decarboxylase; CgdH, coproporphyrinogen dehydrogenase; PgoX, protoporphyrinogen oxidase; PpfC, protoporphyrin ferrochelatase; CgoX, coproporphyrinogen oxidase; CpfC, coproporphyrin ferrochelatase; ChdC, coproheme decarboxylase; SUMT, S-adenosyl-l-methionine-dependent uroporphyrinogen III methyltransferase; PC2-DH, precorrin2 dehydrogenase; AhbA/B/C/D, alternative heme biosynthesis proteins A/B/C/D.

Candidate Homo sapiens genes, from OCR of the figure and alias matching: HMBS, UROS, UROD
